Possible Homo sapiens genes, matched automatically to the figure's text: NPS, TLR2, TLR4, TLR6, NOD2, NLRC4, MLN, IL17A, CP, MX1

Caption: Effects of gut microbes on innate immune receptor. (A) Bifidobacterium infantis 35624 treatment increases IL-10 secretion through the TLR2/TLR6 pathway in human myloid dendritic cell (mDC) and monocyte-derived DC (MDDC), while IL-10 secretion in plasmacytoid DC (pDC) is TLR9 dependent. (B) Lactobacillus acidophilus NCFM facilitates murine myeloid DC to express antiviral genes, such as myxovirus resistance 1, interferon (IFN)-β and interferon-stimulated gene 56 (Isg56), via TLR2 pathway. (C) Lactobacillus delbrueckii subsp. delbrueckii TUA4408L (Ld) response against Enterotoxigenic Escherichia coli (ETEC) 987P infection in porcine intestinal epithelial cells. Acidic extracellular polysaccharide (APS) and neutral extracellular polysaccharide (NPS) of Ld attenuate inflammation dependent on TLR2 and TLR4, respectively. (D) Non-invasive Helicobacter pylori infection in NOD2−/− mice relies on NOD2 signaling to induce Th1 inflammation response. (E) Non-invasive Clostridium difficile infection recruits neutrophils to infection sites via nucleotide-binding oligomerization domain protein 1 (NOD1). (F) Citrobacter rodentium induces inflammation exacerbation in NLRC4−/− mice by producing IL17A and IFN-γ.
Paper: Nutrients Mediate Intestinal Bacteria–Mucosal Immune Crosstalk. Ning Ma, et al. Front Immunol. 2018;9:5. PMC5787545, F1
Pathway figure: Gut microbes on innate immune receptor
